Thyroglobulin-3-iodotyrosines (cpd28267) in ModelSEED biochemistry

formula C9H9INO2R2, charge 1; SMILES *[NH2+][C@@H](Cc1ccc(O)c(I)c1)C(*)=O

Synonyms: 3-iodo-L-tyrosine residue; a [thyroglobulin]-3-iodotyrosine

MetaCyc Thyroglobulin-3-iodotyrosines; ChEBI 90870

Formed in:
- H2O2 + H+ + I- + Thyroglobulin-L-tyrosines <=> 2 H2O + Thyroglobulin-3-iodotyrosines (rxn20940, EC 1.11.1.8)
Consumed in:
- H2O2 + H+ + I- + Thyroglobulin-3-iodotyrosines <=> 2 H2O + Thyroglobulin-3-5-diiodotyrosines (rxn20942, EC 1.11.1.8)
- H2O2 + Thyroglobulin-3-5-diiodotyrosines + Thyroglobulin-3-iodotyrosines <=> 2 H2O + H+ + Thyroglobulin-aminoacrylates + Thyroglobulin-triiodothyronines (rxn20944, EC 1.11.1.8)